# hsa-miR-371a-5p

Organism: Homo sapiens
Source: miRTarBase
Content: experimentally tested microRNA to target interactions; genes are those of the organism named

Repressed targets with strong evidence (3):
- CPPED1 (calcineurin like phosphoesterase domain containing 1): Luciferase reporter assay, qRT-PCR; PMID 32520951
- PRP4K (pre-mRNA processing factor kinase PRP4K): qRT-PCR, Western blot (site gaagaaacuccaaggguuugagu, gaagaaacuccaaggcuaucacu); PMID 23466643
- SOX2 (SRY-box transcription factor 2): Immunohistochemistry, Luciferase reporter assay, qRT-PCR, Western blot; PMID 27015119

Weak evidence from HITS-CLIP, PMID 19536157 (27):
- ADAMTS17 (ADAM metallopeptidase with thrombospondin type 1 motif 17)
- B4GALNT3 (beta-1,4-N-acetyl-galactosaminyltransferase 3)
- BKGD (beta-keto-L-gulonate decarboxylase)
- CNOT6 (CCR4-NOT transcription complex subunit 6)
- CRAMP1 (cramped chromatin regulator 1)
- FBXO31 (F-box protein 31)
- GEMIN4 (gem nuclear organelle associated protein 4)
- HMBOX1 (homeobox containing 1)
- KCNK5 (potassium two pore domain channel subfamily K member 5)
- KCNS2 (potassium voltage-gated channel modifier subfamily S member 2)
- KLHL36 (kelch like family member 36)
- LYRM7 (LYR motif containing 7)
- MOGAT1 (monoacylglycerol O-acyltransferase 1)
- NDUFV3 (NADH:ubiquinone oxidoreductase subunit V3)
- OLR1 (oxidized low density lipoprotein receptor 1)
- PDP2 (pyruvate dehydrogenase phosphatase catalytic subunit 2)
- PHF7 (PHD finger protein 7)
- PKDREJ (polycystin family receptor for egg jelly)
- RIMBP2 (RIMS binding protein 2)
- RPF2 (ribosome production factor 2 homolog)
- SESTD1 (SEC14 and spectrin domain containing 1)
- SIRPB2 (signal regulatory protein beta 2)
- SYDE2 (synapse defective Rho GTPase homolog 2)
- TRABD2A (TraB domain containing 2A)
- TRIM66 (tripartite motif containing 66)
- USF3 (upstream transcription factor family member 3)
- WIPF2 (WAS/WASL interacting protein family member 2)

Weak evidence from HITS-CLIP, PMID 23313552 (32):
NIP7, SUGP1, C1orf216, GLRX2, TSPAN6, MCM10, ENAH, CENPL, MITF, GABPB1, HEATR5A, LYZ, ZNF174, TRPM7, CDC73, VMA12, LARS1, EXOSC2, PLA2G2C, MXRA7, ORC1, TMEM184C, TNFRSF13C, COX18, SGSM2,
LGSN, HAS2, NAA30, BACE2, CLPB, C5AR2, KLHL27

Weak evidence from HITS-CLIP, PMID 23706177 (1):
CPM

Weak evidence from HITS-CLIP, PMID 23824327 (149):
CARHSP1, GJD3, TMEM132B, SLC35E2A, SMAD2, LRPAP1, CYTIP, HAPSTR1, ATF7IP2, FAXC, ATP5F1A, LIPG, RPL3L, HIF1AN, TMEM154, MYADM, CMBL, VLDLR, PARP2, TLN1, NDUFB5, SGSM1, COQ7, ZNF445, LZIC,
WDR31, PRR11, NUDCD3, ARPC2, TMEM181, SHE, DCUN1D2, TXNL1, RHCG, CCDC121, ZNF285, JRKL, TFDP2, CYCS, SPIRE2, YME1L1, CCS, NFKBID, EIF4E, RABGAP1L, INTS7, CHAF1B, PHAX, RSBN1L, ATXN3,
CHCHD5, C22orf39, UTP20, RRAGC, TRIB1, WDR5B, SLC28A1, PAICS, STOML1, UTP6, ELAVL4, CASTOR2, AAK1, TIPE1, MPV17L, SIM2, DRC2, FGF5, SLC24A4, SPC24, ZNF34, C1orf210, FPR2, ZNF321P, PHLDA3,
TTC31, BORCS5, UQCRB, FAM9B, ZNF554, PAK4, PSMD1, BCL2L15, RAD51, ZNF426, CHRM3, YIPF4, SLC4A1, PLEKHG3, MYOZ3, RAB13, CCN6, SMS, FEM1B, TM4SF20, EMCN, GCLM, SKI, SP4, MFSD11,
KIF1B, SLCO3A1, ATIC, DCP2, ANAPC16, ENSA, BCLAF3, PIK3C2A, DEFB105B, SHMT1, ARHGEF39, SRCAP, EHD4, SLC19A3, TTPAL, ZSWIM1, TGIF1, FREM2, ZBED1, DLEU1, KLHL25, PAG1, ZBTB7A, PIGO, RPL37,
CHST6, ZFP14, PKP1, DCLK3, FBXL2, FAM117B, CWF19L1, MMAB, KLHDC8A, NUDT3, SGTB, DFFA, ZNF576, KLHL42, GMEB1, GOLGA3, CFAP418, WNT9A, DHODH, GLTP, DDX19B, NPHP1, DEFB105A, OSTF1

Weak evidence from HITS-CLIP, PMID 24906430 (4):
- ANGPT4 (angiopoietin 4)
- PYGO1 (pygopus family PHD finger 1)
- SPRYD4 (SPRY domain containing 4)
- TANGO2 (transport and golgi organization 2 homolog)

Weak evidence from HITS-CLIP, PMID 27418678 (6):
- GNPTAB (N-acetylglucosamine-1-phosphate transferase subunits alpha and beta)
- OTULIN (OTU deubiquitinase with linear linkage specificity)
- POFUT4 (protein O-fucosyltransferase 4)
- TLCD5 (TLC domain containing 5)
- TRPS1 (transcriptional repressor GATA binding 1)
- ZNF446 (zinc finger protein 446)

Weak evidence from PAR-CLIP, PMID 20371350 (9):
- C11orf24 (chromosome 11 open reading frame 24)
- CEBPB (CCAAT enhancer binding protein beta)
- CPNE5 (copine 5)
- DCAF17 (DDB1 and CUL4 associated factor 17)
- PLEKHA1 (pleckstrin homology domain containing A1)
- SINHCAF (SIN3-HDAC complex associated factor)
- STAT2 (signal transducer and activator of transcription 2)
- TMPO (thymopoietin)
- TUBB2A (tubulin beta 2A class IIa)

Weak evidence from PAR-CLIP, PMID 21572407 (20):
- ACVR1B (activin A receptor type 1B)
- GAPVD1 (GTPase activating protein and VPS9 domains 1)
- EXOC5 (exocyst complex component 5)
- CFAP97D1 (CFAP97 domain containing 1)
- RNF115 (ring finger protein 115)
- LAMC1 (laminin subunit gamma 1)
- DCTN6 (dynactin subunit 6)
- TNRC6A (trinucleotide repeat containing adaptor 6A)
- ELAVL2 (ELAV like RNA binding protein 2)
- QTRT2 (queuine tRNA-ribosyltransferase accessory subunit 2)
- BAG1 (BAG cochaperone 1)
- ZNF860 (zinc finger protein 860)
- IKZF3 (IKAROS family zinc finger 3)
- QSER1 (glutamine and serine rich 1)
- ERCC1 (ERCC excision repair 1, endonuclease non-catalytic subunit)
- ITGA2 (integrin subunit alpha 2)
- NFATC2IP (nuclear factor of activated T cells 2 interacting protein)
- BAMBI (BMP and activin membrane bound inhibitor)
- VPS37A (VPS37A subunit of ESCRT-I)
- CSE1L (chromosome segregation 1 like)

Weak evidence from PAR-CLIP, PMID 22012620 (35):
ACP1, ARHGEF6, BANP, CDK6, CNGB1, CYP20A1, DCDC2, DNTTIP2, DROSHA, ERI1, FAR2, H3C6, HOOK3, IFRD1, KLF2, LPP, LSM8, MAP7, MCM4, MELK, MYCN, OMD, PARP15, POU5F1B, RAD23B,
RNF20, SEC14L5, SNRNP48, SULT1B1, SUZ12, TXNDC16, UCHL3, ZNF24, ZNF678, ZNF878

Weak evidence from PAR-CLIP, PMID 22100165 (6):
- S1PR2 (sphingosine-1-phosphate receptor 2)
- TOM1L2 (target of myb1 like 2 membrane trafficking protein)
- POFUT3 (protein O-fucosyltransferase 3)
- PTPRN2 (protein tyrosine phosphatase receptor type N2)
- ADH5 (alcohol dehydrogenase 5 (class III), chi polypeptide)
- CACNG8 (calcium voltage-gated channel auxiliary subunit gamma 8)

Weak evidence from PAR-CLIP, PMID 22291592 (5):
- RPP25L (ribonuclease P/MRP subunit p25 like)
- PRXL2C (peroxiredoxin like 2C)
- OXGR1 (oxoglutarate receptor 1)
- TECPR1 (tectonin beta-propeller repeat containing 1)
- POLR1F (RNA polymerase I subunit F)

Weak evidence from PAR-CLIP, PMID 23446348 (5):
- ASH2L (ASH2 like, histone lysine methyltransferase complex subunit)
- GUCD1 (guanylyl cyclase domain containing 1)
- NAA50 (N-alpha-acetyltransferase 50, NatE catalytic subunit)
- SLC38A9 (solute carrier family 38 member 9)
- ZNF223 (zinc finger protein 223)

Weak evidence from PAR-CLIP, PMID 23592263 (2):
- HNRNPF (heterogeneous nuclear ribonucleoprotein F)
- TRAF2 (TNF receptor associated factor 2)

Weak evidence from PAR-CLIP, PMID 24398324 (1):
RPL37A

Weak evidence from PAR-CLIP, PMID 26701625 (6):
- CCSER2 (coiled-coil serine rich protein 2)
- SF1 (splicing factor 1)
- PKMYT1 (protein kinase, membrane associated tyrosine/threonine 1)
- AGTRAP (angiotensin II receptor associated protein)
- BCL2L1 (BCL2 like 1)
- MON2 (MON2 regulator of endosome-to-Golgi trafficking)

Weak evidence from PAR-CLIP, PMID 27292025 (32):
- RTCB (RNA 2',3'-cyclic phosphate and 5'-OH ligase)
- SYNJ2BP (synaptojanin 2 binding protein)
- PPFIBP1 (PPFIB scaffold protein 1)
- GCM1 (GCM transcription factor 1)
- SUGT1 (SGT1 assembly cochaperone of MIS12 kinetochore complex)
- PDF (peptide deformylase, mitochondrial)
- PXMP4 (peroxisomal membrane protein 4)
- GEMIN6 (gem nuclear organelle associated protein 6)
- STMP1 (short transmembrane mitochondrial protein 1)
- ZNF487 (zinc finger protein 487)
- ZNF451 (zinc finger protein 451)
- FOXJ3 (forkhead box J3)
- TMEM65 (transmembrane protein 65)
- RHD (Rh blood group D antigen)
- FBXO47 (F-box protein 47)
- TSPEAR-AS2 (TSPEAR antisense RNA 2)
- RBM23 (RNA binding motif protein 23)
- INTS13 (integrator complex subunit 13)
- HMGN2 (high mobility group nucleosomal binding domain 2)
- MTHFD1 (methylenetetrahydrofolate dehydrogenase, cyclohydrolase and formyltetrahydrofolate synthetase 1)
- DBNL (drebrin like)
- CAMLG (calcium modulating ligand)
- RNF44 (ring finger protein 44)
- VWCE (von Willebrand factor C and EGF domains)
- OCIAD2 (OCIA domain containing 2)
- ZNF157 (zinc finger protein 157)
- VHL (von Hippel-Lindau tumor suppressor)
- WDR12 (WD repeat domain 12)
- SCYL3 (SCY1 like pseudokinase 3)
- TOR1B (torsin family 1 member B)
- WT1 (WT1 transcription factor)
- IFT54 (intraflagellar transport 54)

Weak evidence from qRT-PCR, PMID 24367666 (3):
- PTENP1 (phosphatase and tensin homolog pseudogene 1)
- HSP90AA1 (heat shock protein 90 alpha family class A member 1)
- CDH1 (cadherin 1)
